Organism: Homo sapiens
Source: CORUM
Cell line: HeLa cytoplasmic lysate
Purification: coimmunoprecipitation; cosedimentation through density gradient; far western blotting
Reference: PMID 11051545

Subunits (5):
- PABPC1 (poly(A) binding protein cytoplasmic 1): Polyadenylate-binding protein 1
- CSDE1 (cold shock domain containing E1): Cold shock domain-containing protein E1
- PAIP1 (poly(A) binding protein interacting protein 1): Polyadenylate-binding protein-interacting protein 1
- HNRNPD (heterogeneous nuclear ribonucleoprotein D): Heterogeneous nuclear ribonucleoprotein D0
- SYNCRIP (synaptotagmin binding cytoplasmic RNA interacting protein): Heterogeneous nuclear ribonucleoprotein Q

Complex: Multiprotein bridging complex (translationally coupled mRNA turnover)
Functions: cytoplasm; RNA catabolic process
